MNXR101517: UDPgalactose 1,2-diacylglycerol 3-beta-D-galactosyltransferase (n-C18 1)

Reaction: UDP (MNXM1102128) + 1,2-Diacyl-3-beta-D-galactosyl-sn-glycerol (n-C18 1) (MNXM146472) = UDP-alpha-D-galactose (MNXM1104754) + 1,2-Diacyl-sn-glycerol (dioctadec-11-enoyl, n-C18:1) (MNXM3775)
Not balanced or not checked.

The same reaction in each source database:
- BiGG MGDG181 (UDPgalactose 1,2-diacylglycerol 3-beta-D-galactosyltransferase (n-C18 1)): H+ + UDP C9H11N2O12P2 + 1,2-Diacyl-3-beta-D-galactosyl-sn-glycerol (n-C18 1) = 1,2-Diacyl-sn-glycerol (dioctadec-11-enoyl, n-C18:1) + UDPgalactose
